Organism: Gloeobacter violaceus (strain ATCC 29082 / PCC 7421)

Sub-pathway: (S)-lactate from pyruvate
Step 1 of 1: L-lactate dehydrogenase, gene ldh (gll3324), UniProt Q7NG49, EC 1.1.1.27
  (S)-lactate + NAD(+) = pyruvate + NADH + H(+) [RHEA:23444]
  Regulation: Allosterically activated by fructose 1,6-bisphosphate (FBP).
  Location: Cytoplasm
  Function: Catalyzes the conversion of lactate to pyruvate.
  Evidence for the pathway: by sequence model

Pathway: pyruvate fermentation to lactate (fermentation) in Gloeobacter violaceus (strain ATCC 29082 / PCC 7421).
